MetaCyc pathway class: Auxin Biosynthesis

ModelSEED biochemistry holds 23 reactions in this class.

Broader classes: Plant Hormone Biosynthesis; Hormone Biosynthesis

Pathways whose reactions all fall in this class (7):
- indole-3-acetate biosynthesis I (3 reactions)
- indole-3-acetate biosynthesis II (16 reactions)
- indole-3-acetate biosynthesis III (bacteria) (2 reactions)
- indole-3-acetate biosynthesis IV (bacteria) (2 reactions)
- indole-3-acetate biosynthesis V (bacteria and fungi) (1 reactions)
- indole-3-acetate biosynthesis VI (bacteria) (3 reactions)
- methyl indole-3-acetate interconversion (2 reactions)